small nucleolar RNA SNORA16
KEGG ortholog K14927
Symbol: SNORA16

[Genes in model organisms]
Homo sapiens (human): 124903256, 124905266, SNORA16A, SNORA16B
Mus musculus (house mouse): Snora16a
Drosophila melanogaster (fruit fly): Dmel_CR33753, Dmel_CR34642, Dmel_CR34643
Rattus norvegicus (rat): 120097580, 120103261
